Protein: Ep300 (E1A binding protein p300)
Species: Mus musculus
Database: PhosphoSitePlus regulatory sites
Protein type: ACETYLTRANSFERASE; Acetyltransferase; EC 2.3.1.48; Motility/polarity/chemotaxis; Nuclear receptor co-regulator; Transcription, coactivator/corepressor
UniProt: B2RWS6

Modified sites with a known effect (6):
- S89 phosphorylation: SELLRSGsSPNLNMG | function: molecular association, regulation | process: transcription, altered; signaling pathway regulation; transcription, inhibited | protein binding: 14-3-3 epsilon (induced); CTNNB1 (induced) | note: Wnt/CBP/catenin signaling | PMID 18849969; 33799418
- S1733 phosphorylation: PGDSRRLsIQRCIQS | function: molecular association, regulation | process: cell differentiation, induced | protein binding: MyoD (induced) | note: Muscle differentiation | PMID 17964260
- S1833 phosphorylation: MLRRRMAsMQRTGVA | function: molecular association, regulation | process: cell differentiation, induced | protein binding: MyoD (induced) | note: Muscle differentiation | PMID 17964260
- S2276 phosphorylation: PAQPNPMsPQQHMLP | function: phosphorylation | process: transcription, induced | note: induces NFAT phosphorylation | PMID 21498542
- S2312 phosphorylation: RSPQPVPsPRPQSQP | function: phosphorylation | process: transcription, induced | note: induces NFAT phosphorylation | PMID 21498542
- S2364 phosphorylation: MEQGHFAsPDQNSML | function: phosphorylation | process: transcription, induced | note: induces NFAT phosphorylation | PMID 21498542
